pyridaben
Mus musculus, Comparative Toxicogenomics Database, MeSH C428725

Pyridaben results in increased expression of mRNA:
- Adam22, Adcyap1, Ago3, Atp8a2, Bcl2a1a, Bglap2, Bicd1, Cabyr, Cacna1e, Camp, Ccdc88a, Ccl19, Ccl21a, Ccl21d, Cep290, Dgki, Dip2b, Elane, Etl4, Inhba, Itgb8, Kcna2, Kcnma1, Kif1b, Klhl15, Lamc2, Lifr, Lrp4, Ltf, Mboat2, Mpo, Mrtfb, Muc6, Myoc, Nfat5, Nfib, Ngp, Nipbl, Nps, Plce1, Ppargc1a, Retnlb, Rock1, S100a8, S100a9, Slc8a1, Smoc2, Ston2, Strbp, Tbck, Tnnt2, Trpm3, Ubxn7, Unc13c, Utp14b, Zbtb44, Zhx3 (PMID 22563483)

Pyridaben results in decreased expression of mRNA:
- Amn, Atoh7, C2cd4d, Capn11, Cdhr4, Cebpd, Cldn3, Crlf2, Dmrta2, Drd4, Egr4, H2bc9, H3c1, H4c14, Hmx3, Hs3st6, Insl3, Klf2, Lrrc63, Ltb4r2, Mapk15, Marchf9, Mdfi, Nr4a1, Oxt, Phox2a, Prr7, Shox2, Socs1, Tcf15, Tmem42, Tusc1, Ucn, Zfp580 (PMID 22563483)

Interactions in context:
- NMNAT3 protein results in decreased susceptibility to pyridaben (PMID 18463239)
- pyridaben binds to and results in increased activity of NR1I2 protein (PMID 33049310)
- PARK7 protein results in decreased susceptibility to pyridaben (PMID 21219333)
- pyridaben binds to and results in increased activity of PPARG protein (PMID 33049310)

Effects on cell and tissue processes:
- pyridaben results in increased negative regulation of hh target transcription factor activity, in NIH 3T3 Cells (PMID 30818834)
